# Raucaffricine
KEGG compound C02074
Also called: Vomilenine beta-D-glucoside

Properties:
Formula: C27H32N2O8
Exact mass: 512.2159
Mol weight: 512.55

Reactions:
Raucaffricine + H2O <=> Vomilenine + D-Glucose (R03703, EC 3.2.1.125)
UDP-glucose + Vomilenine <=> UDP + Raucaffricine (R05882, EC 2.4.1.219)

Pathways:
Indole alkaloid biosynthesis (map00901)
Biosynthesis of secondary metabolites (map01110)

Classification:
Phytochemical compounds > Alkaloids > Alkaloids derived from tryptophan and anthranilic acid > Indole alkaloids
Secondary metabolites in pathway maps [br08011.html] > Biosynthetic pathways and modules of secondary metabolites

Cross-references:
CAS: 31282-07-2
PubChem: 5160
ChEBI: 17400
KNApSAcK: C00024300 C00024346
J-GLOBAL: J342.469C
